Primary bile acid biosynthesis in an organism that the file does not name
Subsystem of OptFlux repository model iCyn731, a genome-scale metabolic model of an organism that the file does not name. It holds 1 reaction and 2 genes.
The model file names no subsystems; reactions are grouped by the subsystem or pathway that their identifiers have in BiGG, VMH, KEGG or MetaCyc, so a group may be only a fragment of its pathway.

1. Propanoyl-CoA:acetyl-CoA C-acyltransferase, EC 2.3.1.16
   Propionyl-CoA + Choloyl-CoA <-> CoA + 3alpha,7alpha,12alpha-Trihydroxy-5beta-24-oxocholestanoyl-CoA  (cytosol)
   Genes: Cyan7425_3064 or Cyan7425_4054

Genes: Cyan7425_3064, Cyan7425_4054